MNXR111408: N-acetyl-D-galactosamine-4-sulfate 4-sulfohydrolase

Reaction: sulfate (MNXM58) + G13043 (MNXM9283) = G12336 (MNXM7898) + H2O (WATER)
Not balanced or not checked.
Compounds:
- sulfate (MNXM58; chebi:16189), O4S, charge -2, SMILES O=S(=O)([O-])[O-]
- G13043 (MNXM9283; keggG:G13043)
- G12336 (MNXM7898; keggG:G12336)
- H2O (WATER; mnx:WATER), H2O, charge 0, SMILES [H]O[H]
EC numbers: 3.1.6.12 (N-acetylgalactosamine-4-sulfatase)

The same reaction in each source database:
- KEGG R07823 (N-acetyl-D-galactosamine-4-sulfate 4-sulfohydrolase): G12336 + H2O <=> G13043 + Sulfate
